n-butyl mercaptan
Homo sapiens, Comparative Toxicogenomics Database, MeSH C025540

Interactions in context:
- n-butyl mercaptan promotes the reaction [Glycine Agents binds to and results in decreased activity of GLRA1 protein] (PMID 11049924)
